MNXR165171: reaction in the MetaNetX namespace

Reaction: digitoxin (MNXM1105847) + a reduced flavin (MNXM728238) + O2 (MNXM735438) = digoxin (MNXM1137714) + an oxidized flavin (MNXM729100) + H2O (WATER)
Not balanced or not checked.
EC numbers: 1.14.14.M45

The same reaction in each source database:
- MetaCyc RXN-20961: digitoxin + a reduced [NADPH-hemoprotein reductase] + dioxygen => digoxin + an oxidized [NADPH-hemoprotein reductase] + H2O
